References for The Organellar-targeting Adaptor Protein Complex (O-APC) Family (TC 9.B.278)

Davies, A.K., D.N. Itzhak, J.R. Edgar, T.L. Archuleta, J. Hirst, L.P. Jackson, M.S. Robinson, and G.H.H. Borner. (2018). AP-4 vesicles contribute to spatial control of autophagy via RUSC-dependent peripheral delivery of ATG9A. Nat Commun 9: 3958.
Guardia, C.M., R. De Pace, R. Mattera, and J.S. Bonifacino. (2018). Neuron.al functions of adaptor complexes involved in protein sorting. Curr Opin Neurobiol 51: 103-110. [Epub: Ahead of Print]
He, X., F. Li, W.P. Chang, and J. Tang. (2005). GGA proteins mediate the recycling pathway of memapsin 2 (BACE). J. Biol. Chem. 280: 11696-11703.
Kang, E.L., A.N. Cameron, F. Piazza, K.R. Walker, and G. Tesco. (2010). Ubiquitin regulates GGA3-mediated degradation of BACE1. J. Biol. Chem. 285: 24108-24119.
Kaniganti, T., G. Gean-Akriv, T. Keidar, Y. Levy-Shraga, A. Debby, I. Grinberg, S. Polak-Charcon, Y.H. Zarbib, T. Yardeni, A. Ollech, R. Weiss, L. Venkataraman, S.G. Kaler, and J. Manor. (2025). Clinical, biochemical and cell biological characterization of KIDAR syndrome associated with a novel AP1B1 variant. Mol Genet Metab 144: 109056.
Lau, A.W. and M.M. Chou. (2008). The adaptor complex AP-2 regulates post-endocytic trafficking through the non-clathrin Arf6-dependent endocytic pathway. J Cell Sci 121: 4008-4017.
Marcello, E., C. Saraceno, S. Musardo, H. Vara, A.G. de la Fuente, S. Pelucchi, D. Di Marino, B. Borroni, A. Tramontano, I. Pérez-Otaño, A. Padovani, M. Giustetto, F. Gardoni, and M. Di Luca. (2013). Endocytosis of synaptic ADAM10 in neuronal plasticity and Alzheimer's disease. J Clin Invest 123: 2523-2538.
Mattera, R., C.D. Williamson, X. Ren, and J.S. Bonifacino. (2020). The FTS-Hook-FHIP (FHF) complex interacts with AP-4 to mediate perinuclear distribution of AP-4 and its cargo ATG9A. Mol. Biol. Cell 31: 963-979.
Mulholland, P.J., S. Berto, P.A. Wilmarth, C. McMahan, L.E. Ball, and J.J. Woodward. (2023). Adaptor protein complex 2 in the orbitofrontal cortex predicts alcohol use disorder. bioRxiv.
Nakatsu, F. and H. Ohno. (2003). Adaptor protein complexes as the key regulators of protein sorting in the post-Golgi network. Cell Struct Funct 28: 419-429.
Owen, D.J., B.M. Collins, and P.R. Evans. (2004). Adaptors for clathrin coats: structure and function. Annu. Rev. Cell Dev. Biol. 20: 153-191.
Paing, M.M., C.A. Johnston, D.P. Siderovski, and J. Trejo. (2006). Clathrin adaptor AP2 regulates thrombin receptor constitutive internalization and endothelial cell resensitization. Mol. Cell Biol. 26: 3231-3242.
Partlow, E.A., R.W. Baker, G.M. Beacham, J.S. Chappie, A.E. Leschziner, and G. Hollopeter. (2019). A structural mechanism for phosphorylation-dependent inactivation of the AP2 complex. Elife 8:.
Puertollano, R., P.A. Randazzo, J.F. Presley, L.M. Hartnell, and J.S. Bonifacino. (2001). The GGAs promote ARF-dependent recruitment of clathrin to the TGN. Cell 105: 93-102.
Roach, T.G., H.K.M. Lång, W. Xiong, S.J. Ryhänen, and D.G.S. Capelluto. (2021). Protein Trafficking or Cell Signaling: A Dilemma for the Adaptor Protein TOM1. Front Cell Dev Biol 9: 643769.
Tesco, G., Y.H. Koh, E.L. Kang, A.N. Cameron, S. Das, M. Sena-Esteves, M. Hiltunen, S.H. Yang, Z. Zhong, Y. Shen, J.W. Simpkins, and R.E. Tanzi. (2007). Depletion of GGA3 stabilizes BACE and enhances β-secretase activity. Neuron. 54: 721-737.
Uemura, T. and S. Waguri. (2019). Emerging roles of Golgi/endosome-localizing monomeric clathrin adaptors GGAs. Anat Sci Int. [Epub: Ahead of Print]
Zhang, M., J.E. Davis, C. Li, J. Gao, W. Huang, N.A. Lambert, A.V. Terry, Jr, and G. Wu. (2016). GGA3 Interacts with a G Protein-Coupled Receptor and Modulates Its Cell Surface Export. Mol. Cell Biol. 36: 1152-1163.